MNXR174007: protein methylase I

Reaction: S-adenosyl-L-homocysteine (MNXM1102167) + Histone-N-o-methyl-arginines (MNXM727834) = S-adenosyl-L-methionine (MNXM1363767) + [histone]-L-arginine (MNXM18503)
Mass and charge balanced.
Compounds:
- S-adenosyl-L-homocysteine (MNXM1102167; chebi:57856), C14H20N6O5S, charge 0, SMILES NC1=NC=NC2=C1N=CN2[C@@H]1O[C@H](CSCC[C@H]([NH3+])C(=O)[O-])[C@@H](O)[C@H]1O
- Histone-N-o-methyl-arginines (MNXM727834; seedM:cpd27253), C7H16N4O*2, charge 2, SMILES [*][NH2+][C@@H](CCCNC(=[NH2+])NC)C([*])=O
- S-adenosyl-L-methionine (MNXM1363767; chebi:59789), C15H23N6O5S, charge 1, SMILES C[S+](CC[C@H]([NH3+])C(=O)[O-])C[C@H]1O[C@@H](N2C=NC3=C2N=CN=C3N)[C@H](O)[C@@H]1O
- [histone]-L-arginine (MNXM18503; metacycM:Histone-L-arginines), C6H13N4O*2, charge 1, SMILES [*]N[C@@H](CCCNC(=N)[NH3+])C([*])=O
EC numbers: 2.1.1.125 (Transferred entry: 2.1.1.319, 2.1.1.320, 2.1.1.321 and 2.1.1.322)

The same reaction in each source database:
- ModelSEED rxn17408 (protein methylase I; 2.1.1.125-RXN.c; S-adenosyl-L-methionine:histone-arginine Nomega-methyltransferase; S-adenosyl-L-methionine:histone-arginine omega-N-methyltransferase; histone protein methylase I; histone-arginine N-methyltransferase; protein (histone) N-methyltransferase): S-Adenosyl-L-methionine + Histone-L-arginines = S-Adenosyl-homocysteine + H+ + Histone-N-o-methyl-arginines
